Curated chemical-gene interactions, Comparative Toxicogenomics Database
Organism: Homo sapiens

The compound results in increased expression of mRNA:
- BMP2 (PMID 31843813)

The compound results in increased susceptibility to protein:
- BMP2 (PMID 31843813)

The compound results in increased activity of protein:
- NR1I2 (PMID 31843813)

Interactions in context:
- Coumestrol inhibits the reaction [the compound promotes the reaction [Phosphates results in increased expression of BMP2 mRNA]] (PMID 31843813)
- Coumestrol inhibits the reaction [the compound results in increased expression of BMP2 mRNA] (PMID 31843813)
- Coumestrol inhibits the reaction [the compound results in increased susceptibility to BMP2 protein] (PMID 31843813)
- Coumestrol inhibits the reaction [Phosphates promotes the reaction [the compound results in increased expression of BMP2 mRNA]] (PMID 31843813)
- Ketoconazole inhibits the reaction [the compound promotes the reaction [Phosphates results in increased expression of BMP2 mRNA]] (PMID 31843813)
- Ketoconazole inhibits the reaction [Phosphates promotes the reaction [the compound results in increased expression of BMP2 mRNA]] (PMID 31843813)
- the compound promotes the reaction [Phosphates results in increased expression of BMP2 mRNA] (PMID 31843813)
- Phosphates promotes the reaction [the compound results in increased expression of BMP2 mRNA] (PMID 31843813)
- CYP4F2 gene SNP affects the abundance of the compound (PMID 25747538)
- [UBIAD1 protein results in increased metabolism of Vitamin K metabolite] which results in increased chemical synthesis of the compound (PMID 20953171)

Effects on cell and tissue processes:
- Coumestrol inhibits the reaction [the compound promotes the reaction [BMP2 protein results in increased alkaline phosphatase activity]], in Aortic Valve, Cells, Cultured (PMID 31843813)
- Coumestrol inhibits the reaction [the compound promotes the reaction [Phosphates results in increased alkaline phosphatase activity]], in Aortic Valve, Cells, Cultured (PMID 31843813)
- Coumestrol inhibits the reaction [the compound results in increased alkaline phosphatase activity], in Aortic Valve, Cells, Cultured (PMID 31843813)
- the compound promotes the reaction [BMP2 protein results in increased alkaline phosphatase activity], in Aortic Valve, Cells, Cultured (PMID 31843813)
- the compound promotes the reaction [Phosphates results in increased alkaline phosphatase activity], in Aortic Valve, Cells, Cultured (PMID 31843813)
- the compound results in increased alkaline phosphatase activity, in Aortic Valve, Cells, Cultured (PMID 31843813)

Compound: menatetrenone (MeSH C030814)
